Kinetic measurements of one enzymatic reaction
Cochlearia officinalis: tropinone reductase I (EC 1.1.1.206), TR (A7DY56). Source: The functional divergence of short-chain dehydrogenases involved in tropinone reduction (PMID 18221363).
  forward direction; rate law Michaelis-Menten; recombinant; pH 6.4, 30 °C; kcat/Km(N-Propylpiperidin-4-one) 510 M^-1 s^-1, concentration(NADPH) 0.0002 M, concentration(N-Propylpiperidin-4-one) 1e-05 to 0.025 M, Vmax 2.224e-05 ± 1.288e-06 katal g^-1, Km(N-Propylpiperidin-4-one) 0.001342 ± 0.000269 M, concentration(unknown compound) 0.001 to 0.05 mg/ml

Reaction: H+ + NADPH + N-Propylpiperidin-4-one <-> NADP+ + N-Propylpiperidin-4-ol (SABIO-RK)